Pathway figure: Therapeutic Targeting of Autophagy in Pancreatic Ductal Adenocarcinoma
Paper: Therapeutic Targeting of Autophagy in Pancreatic Ductal Adenocarcinoma. Alexander G. Raufi, et al. Front Pharmacol. 2021;12:751568. PMC8670090, F1
Possible Homo sapiens genes, matched automatically to the figure's text: BCL2, ATG101, ATG14, ULK1, ATG13, ATG3, ATG7, ATG10, ATG5, ATG12
Possible Mus musculus genes, matched automatically to the figure's text: Bcl2, Mtor, Atg101, Atg14, Ulk1, Atg13, Atg3, Atg7, Atg10, Atg5, Atg12

Caption: Schematic depiction of the autophagy pathway and its regulation by various signaling molecules, autophagosomes, and lysosomes in cell biology. Autophagosome formation is a complex process that involves several phases: Autophagosome initiation which involves ULK1 complex and the class III phosphatidylinositol 3-kinase (PI3K) complex and other protein complexes. The elongation step involves the action of two ubiquitin-like conjugation systems and requires the conjugation of LC3 to the phosphatidylethanolamine, a form called LC3-II, allowing the expansion of the initial membrane and confining a portion of the cytosol. The maturation and degradation step involve autophagosome closure, the fusion of the autophagosome with the lysosome to form the autolysosome, and degradation step mediated by lysosomal enzymes which degrade the proteins and other substrates in the autolysosome. More information on autophagosomes and autophagy process can be found in the literature ().
